Reaction catalysed:
- L-ornithine + NADPH + O2 = N(5)-hydroxy-L-ornithine + NADP(+) + H2O
Rhea reactions: L-ornithine + NADPH + O2 = N(5)-hydroxy-L-ornithine + NADP(+) + H2O (RHEA:41508)
Cofactors recorded on its proteins: FAD (2)
Pathways recorded on its proteins:
- Siderophore biosynthesis; ornibactin biosynthesis (1)
- Siderophore biosynthesis; pyoverdin biosynthesis (1)

Swiss-Prot proteins (2 in 2 organisms):
- Burkholderia cepacia (Pseudomonas cepacia): pvdA (O51940)
- Pseudomonas aeruginosa (strain ATCC 15692 / DSM 22644 / CIP 104116 / JCM 14847 / LMG 12228 / 1C / PRS 101 / PAO1): pvdA (Q51548)

This is EC 1.14.13.195, L-ornithine N(5)-monooxygenase (NADPH).
Other names: ornithine hydroxylase
Class: Oxidoreductases (EC 1.-.-.-) > Acting on paired donors, with incorporation or reduction of molecular oxygen. The oxygen incorporated need not be derived from O2 (EC 1.14.-.-) > With NADH or NADPH as one donor, and incorporation of one atom of oxygen (EC 1.14.13.-)
Comments:
- The enzyme is involved in biosynthesis of N(5)-hydroxy-L-ornithine, N(5)-formyl-N(5)-hydroxy-L-ornithine or N(5)-acetyl-N(5)-hydroxy-L-ornithine.
- These nonproteinogenic amino acids are building blocks of siderophores produced by some bacteria (e.g. Streptomyces coelicolor, Saccharopolyspora erythraea and Pseudomonas aeruginosa).
- The enzyme is specific for NADPH. cf. EC 1.14.13.196.
